Pathway figure: Neurotoxicity Linked to Dysfunctional Metal Ion Homeostasis and Xenobiotic Metal Exposure: Redox Signaling and Oxidative Stress
Paper: Neurotoxicity Linked to Dysfunctional Metal Ion Homeostasis and Xenobiotic Metal Exposure: Redox Signaling and Oxidative Stress. Carla Garza-Lombó, et al. Antioxid Redox Signal. 2018 Jun 20;28(18):1669-1703. PMC5962337, F5

Caption: Mn homeostasis and toxicity. (a) Mn can be transported via Tf and DMT1, as well as via Zn carriers, ion channels, and shuttle systems. (b) Mn is detoxified by Fpn at the plasma membrane or by its sequestration in the secretory system via the ZnT1 transporter or the Ca2+/Mn2+ ATPases SPCA1/2. ATP13A2 mediates sequestration of Mn in lysosomes. (c) Mn enhances ROS generation via Mn-catalyzed autoxidation of DA that involves the redox cycling of Mn2+ and Mn3+ and the generation of ROS and DA-o-quinones. (d) Mn accumulates in the mitochondria via the MCU and increases the accumulation of labile Fe. (e) Mn-induced neurotoxicity is linked to oxidative damage and mitochondrial dysfunction, and also to a decrease in Glu uptake by the EAATs in astrocytes (arrow in EAAT indicates reversal of Glu transport) leading to excitotoxicity in neurons, as well as the induction of inflammation. DA, dopamine; EAAT, excitatory amino acid transporter; Glu, glutamate; MCU, mitochondrial Ca2+ uniporter; Mn, manganese; ROS, reactive oxygen species; SPCA, secretory pathway Ca2+ ATPase; ZnT, zinc transporter.
